Reaction: Na(+) [side 1] + Groups [side 1] = Na(+) [side 2] + Groups [side 2]
Mass and charge balanced. Transport between compartments.

The same reaction in each source database:
- ModelSEED: Na+ [outside] + Groups [outside] = Na+ [inside] + Groups [inside]

Names: TRANS-RXNAVI-27560.ce

Source identifiers: ModelSEED rxn29792
MetaNetX MNXR179008
